Reaction: OPC4-CoA (MNXM738494) [side 1] = OPC4-CoA (MNXM738494) [side 2]
Mass and charge balanced. Transport between compartments.
Compounds:
- OPC4-CoA (MNXM738494; keggC:C16335), C35H56N7O18P3S, charge 0, SMILES CC/C=C\C[C@@H]1C(=O)CC[C@@H]1CCCC(=O)SCCNC(=O)CCNC(=O)[C@H](O)C(C)(C)COP(=O)(O)OP(=O)(O)OC[C@H]1O[C@@H](N2C=NC3=C2N=CN=C3N)[C@H](O)[C@@H]1OP(=O)(O)O

The same reaction in each source database:
- ModelSEED: OPC4-CoA [inside] = OPC4-CoA [outside]

Names: TR_met699_c_x

Source identifiers: ModelSEED rxn31804
MetaNetX MNXR180058
